Curated chemical-gene interactions, Comparative Toxicogenomics Database
Organism: Danio rerio

Interactions in context:
- the compound binds to and results in increased activity of ESR2B protein (PMID 33049310)
- the compound binds to and results in increased activity of PPARG protein (PMID 33049310)
- the compound binds to and results in increased activity of THRAA protein (PMID 33049310)

Compound: N-(2-ethylhexyl)-5-norbornene-2,3-dicarboxamide (MeSH C004371)
